Reaction: Glutathionylspermidine + Enzyme-ATP complex <-> Enzyme-ATP-Glutathionylspermidine complex (SABIO-RK)

Trypanosoma brucei: trypanothione synthase (EC 6.3.1.9), tryS (Q8IEX1). Source: Dissecting the catalytic mechanism of Trypanosoma brucei trypanothione synthetase by kinetic analysis and computational modeling (PMID 23814051).
  Glutathionylspermidine + Enzyme-ATP complex => Enzyme-ATP-Glutathionylspermidine complex